Endoplasmic Reticulum Stress, a Target for Drug Design and Drug Resistance in Parasitosis
Endoplasmic Reticulum Stress, a Target for Drug Design and Drug Resistance in Parasitosis. Mei Peng, et al. Front Microbiol. 2021;12:670874. PMC8200641, F3

The PERK-eIF2α pathway is involved in forms transformation of parasites. (A) PK4-eIF2α was associated with the formation of gametophytes, conversion of Plasmodium gametophytes into ookinetes, invasion of new red blood cells by merozoite-containing schizonts and the infection of Anopheles mosquitoes by gametocytes; (B) PERK- eIF2α phosphorylation was vital for the switch from promastigote to amastigote in Leishmania; (C) Tc-eIF2α phosphorylation was required for the differentiation of non-infective epimastigotes into infective metacyclic trypomastigotes of T. cruzi; (D) TgIF2K-A/TgIF2α phosphorylation was related to bradyzoite cyst differentiation in T. gondii.
